Cdk5 (MGI:MGI:101765)
GO-CAM causal activity model. Organism: Mus musculus.

Annotated activities:
- Cdk5 acts causally upstream of or within neuron migration [mutant phenotype: PMID 10407039]
- Cdk5 acts causally upstream of or within neuron apoptotic process [mutant phenotype: PMID 17591690]
- Cdk5 acts causally upstream of or within protein localization to synapse (occurs in brain) [mutant phenotype: PMID 18054859]
- Cdk5 acts causally upstream of or within apoptotic process [direct assay: PMID 9126296]
- Cdk5 acts causally upstream of or within corpus callosum development [mutant phenotype: PMID 18032654]
- Cdk5 acts causally upstream of or within excitatory postsynaptic potential [mutant phenotype: PMID 17529984]
- Cdk5 acts causally upstream of or within negative regulation of protein export from nucleus [mutant phenotype: PMID 17591690]
- Cdk5 acts causally upstream of or within negative regulation of protein ubiquitination [mutant phenotype: PMID 17591690]
- Cdk5 acts causally upstream of or within receptor catabolic process [mutant phenotype: PMID 17529984]
- Cdk5 acts causally upstream of or within hippocampus development [mutant phenotype: PMID 11517264]
- Cdk5 acts causally upstream of or within telencephalon development [mutant phenotype: PMID 18032654]
- Cdk5 acts causally upstream of or within protein phosphorylation [sequence orthology: PMID 17202132]
- Cdk5 acts causally upstream of or within Schwann cell development (occurs in diaphragm; results in development of myelinating Schwann cell) [mutant phenotype: PMID 16203963]
- Cdk5 acts causally upstream of or within positive regulation of calcium ion-dependent exocytosis [direct assay: PMID 15123626]
- Cdk5 acts causally upstream of or within skeletal muscle tissue development [direct assay: PMID 9191048]
- Cdk5 acts causally upstream of or within receptor clustering (occurs in skeletal musculature; primary input Chrna1) [mutant phenotype: PMID 16203963]
- Cdk5 acts causally upstream of or within forebrain development [mutant phenotype: PMID 17694053]
- Cdk5 acts causally upstream of or within layer formation in cerebral cortex [mutant phenotype: PMID 11517264]
- Cdk5 acts causally upstream of or within cerebral cortex development [mutant phenotype: PMID 9698328]
- Cdk5 acts causally upstream of or within positive regulation of protein kinase activity (input Erbb2) [mutant phenotype: PMID 16203963]
- Cdk5 acts causally upstream of or within protein phosphorylation (occurs in brain) [genetic interaction: PMID 17060449]
- Cdk5 acts causally upstream of or within central nervous system neuron development [mutant phenotype: PMID 8855328]
- Cdk5 acts causally upstream of or within motor neuron axon guidance (occurs in motor neuron; occurs in diaphragm) [mutant phenotype: PMID 16203963]
- Cdk5 acts causally upstream of or within intracellular protein transport [mutant phenotype: PMID 8855328]
- Cdk5 acts causally upstream of or within regulation of postsynaptic membrane potential (occurs in diaphragm) [mutant phenotype: PMID 16203963]
- Cdk5 acts causally upstream of or within peptidyl-threonine phosphorylation [direct assay: PMID 18054859]
- Cdk5 acts causally upstream of or within visual learning [mutant phenotype: PMID 17529984]
- Cdk5 acts causally upstream of or within synaptic transmission, dopaminergic [mutant phenotype: PMID 14769920]
- Cdk5 acts causally upstream of or within axonogenesis (occurs in CNS neuron (sensu Vertebrata)) [mutant phenotype: PMID 11163260]
- Cdk5 acts causally upstream of or within cerebellar cortex development [mutant phenotype: PMID 8855328]
- Cdk5 acts causally upstream of or within response to cocaine [mutant phenotype: PMID 14769920]
- Cdk5 acts causally upstream of or within behavioral response to cocaine [mutant phenotype: PMID 18032670]
- Cdk5 acts causally upstream of or within peptidyl-serine phosphorylation [mutant phenotype: PMID 18054859]
- Cdk5 acts causally upstream of or within calcium ion import (occurs in neuron) [mutant phenotype: PMID 18054859]
- Cdk5 acts causally upstream of or within cerebellar cortex formation [mutant phenotype: PMID 10407039]
- Cdk5 acts causally upstream of or within cerebellum development [mutant phenotype: PMID 11226314]
- Cdk5 acts causally upstream of or within negative regulation of synaptic plasticity [mutant phenotype: PMID 17529984]
- Cdk5 acts causally upstream of or within sensory perception of pain [mutant phenotype: PMID 17194758]
- Cdk5 acts causally upstream of or within dendrite morphogenesis [mutant phenotype: PMID 17143272]
- Cdk5 acts causally upstream of or within synapse assembly (occurs in brain) [mutant phenotype: PMID 18054859]
- Cdk5 acts causally upstream of or within synaptic transmission, glutamatergic [mutant phenotype: PMID 14769920]
- Cdk5 acts causally upstream of or within negative regulation of axon extension [genetic interaction: PMID 22573681]
- Cdk5 acts causally upstream of or within positive regulation of protein binding [mutant phenotype: PMID 18054859]
- Cdk5 acts causally upstream of or within positive regulation of protein targeting to membrane [mutant phenotype: PMID 18054859]
- Cdk5 acts causally upstream of or within neuron differentiation [sequence alignment: PMID 17202132]
- Cdk5 acts causally upstream of or within serine phosphorylation of STAT protein [direct assay: PMID 15096606]
- Cdk5 acts causally upstream of or within negative regulation of cell cycle [mutant phenotype: PMID 16237170]
- Cdk5 acts causally upstream of or within regulation of cell migration [mutant phenotype: PMID 12941275]
- Cdk5 acts causally upstream of or within cell migration [mutant phenotype: PMID 18032654]
- Cdk5 acts causally upstream of or within cell-matrix adhesion [direct assay: PMID 12496365]
- Cdk5 acts causally upstream of or within associative learning [mutant phenotype: PMID 11978846]
- Cdk5 has p53 binding; input Trp53 [physical interaction: PMID 17591690]
- Cdk5 has protein binding; input Cdk5r1 [physical interaction: PMID 12496365]
- Cdk5 has protein binding; input Cask [physical interaction: PMID 18054859]
- Cdk5 has protein binding; input Grin2b [physical interaction: PMID 17529984]
- Cdk5 has protein binding; input Stat3 [physical interaction: PMID 15096606]
- Cdk5 has protein binding; input Capn1 [physical interaction: PMID 17529984]
- Cdk5 has protein binding; input Pura [physical interaction: PMID 12972605]
- Cdk5 has protein kinase activity [sequence orthology: PMID 17202132]
- Cdk5 has protein kinase activity; input Erbb3; occurs in skeletal musculature [mutant phenotype: PMID 16203963]
- Cdk5 has protein kinase activity; input Erbb2; occurs in skeletal musculature [mutant phenotype: PMID 16203963]
- Cdk5 has protein kinase activity; occurs in brain [direct assay: PMID 9202329]
- Cdk5 has protein serine/threonine kinase activity [direct assay: PMID 15489224]
- Cdk5 has protein serine/threonine kinase activity; input Ndel1 [direct assay: PMID 18054859]
- Cdk5 has protein serine/threonine kinase activity; input Cep78 [direct assay: PMID 12941275]
- Cdk5 has protein serine/threonine kinase activity; input Cask [direct assay: PMID 18054859]
Other statements:
- Cdk5 (located in axon) [direct assay: PMID 3627430]
- Cdk5 (located in cytoplasm) [direct assay: PMID 3627430]
- Cdk5 (located in cytosol (part of brain)) [direct assay: PMID 9202329]
- Cdk5 (located in cytosol) [direct assay: PMID 12496365]
- Cdk5 (located in filopodium) [direct assay: PMID 12496365]
- Cdk5 (located in lamellipodium) [direct assay: PMID 12496365]
- Cdk5 (located in not nucleolus) [direct assay: PMID 3627430]
- Cdk5 (located in nucleus) [direct assay: PMID 8891282]